1-(9Z-octadecenoyl)-2-(9Z,12Z-octadecadienoyl)-sn-glycero-3-phosphoethanolamine (cpd25144) in ModelSEED biochemistry

formula C41H76NO8P, charge 0, mass 741.0; SMILES CCCCC/C=C\C/C=C\CCCCCCCC(=O)O[C@H](COC(=O)CCCCCCC/C=C\CCCCCCCC)COP(=O)([O-])OCC[NH3+]; InChIKey GKAFCSRKMWFPSJ-RJXNKANHSA-N

Synonyms: 1-(9Z)-octadecenoyl-2-(9Z,12Z)-octadecadienoyl-sn-glycero-3-phosphoethanolamine; 1-(9Z)-octadecenoyl-2-(9Z,12Z)-octadecadienoyl-sn-glycero-3-phosphoethanolamine zwitterion; 1-18:1-2-18:2-phosphatidylethanolamine; 1-C18:1(omega-9)-2-C18:2(omega-6)-phosphatidylethanolamine zwitterion; 1-oleoyl-2-linoleoyl-GPE; 1-oleoyl-2-linoleoyl-GPE (18:1/18:2); 18:1-18:2-PE; 2-azaniumylethyl (2R)-2-[(9Z,12Z)-octadeca-9,12-dienoyloxy]-3-[(9Z)-octadec-9-enoyloxy]propyl phosphate

MetaCyc CPD-8293; ChEBI 74977

Formed in:
- H2O [inside] + ATP [inside] + 1-(9Z-octadecenoyl)-2-(9Z,12Z-octadecadienoyl)-sn-glycero-3-phosphoethanolamine [inside] => ADP [inside] + Phosphate [inside] + H+ [inside] + 1-(9Z-octadecenoyl)-2-(9Z,12Z-octadecadienoyl)-sn-glycero-3-phosphoethanolamine [outside] (rxn18252, EC 3.6.3.1)
- H+ + 1-(9Z-octadecenoyl)-2-(9Z,12Z-octadecadienoyl)-sn-glycero-3-phosphoserine => CO2 + 1-(9Z-octadecenoyl)-2-(9Z,12Z-octadecadienoyl)-sn-glycero-3-phosphoethanolamine (rxn36967, EC 4.1.1.65)
- Linoleoyl-CoA + 1-(9Z-octadecenoyl)-sn-glycero-3-phosphoethanolamine <=> CoA + 1-(9Z-octadecenoyl)-2-(9Z,12Z-octadecadienoyl)-sn-glycero-3-phosphoethanolamine (rxn50666)
Consumed in:
- L-Serine + 1-(9Z-octadecenoyl)-2-(9Z,12Z-octadecadienoyl)-sn-glycero-3-phosphoethanolamine <=> Aminoethanol + 1-(9Z-octadecenoyl)-2-(9Z,12Z-octadecadienoyl)-sn-glycero-3-phosphoserine (rxn23684, EC 2.7.8.29)
- 1-(9Z-octadecenoyl)-2-(9Z,12Z-octadecadienoyl)-sn-glycero-3-phosphoethanolamine + 1,2-diolein <=> 1-(9Z-octadecenoyl)-sn-glycero-3-phosphoethanolamine + 1,2-di-(9Z-octadecenoyl)-3-(9Z,12Z-octadecadienoyl)-sn-glycerol (rxn51882)